Kinetic measurements of one enzymatic reaction
Medicago sativa: enzyme. Source: Reaction mechanism of chalcone isomerase. pH dependence, diffusion control, and product binding differences (PMID 11698411).
  - reverse direction
Medicago sativa: chalcone isomerase (EC 5.5.1.6), CHI1 (P28012). Source: Reaction mechanism of chalcone isomerase. pH dependence, diffusion control, and product binding differences (PMID 11698411).
  - reverse direction; rate law Michaelis-Menten; recombinant; pH 7.5, 25 °C; concentration(Naringenin chalcone) 1e-05 to 0.0002 M, kcat 186.3 ± 23 s^-1, kcat/Km(Naringenin chalcone) 1.66e+06 M^-1 s^-1, Km(Naringenin chalcone) 0.000112 ± 2.8e-05 M
Medicago sativa: chalcone isomerase (EC 5.5.1.6), CHI1 (P28012). Source: Role of hydrogen bonds in the reaction mechanism of chalcone isomerase (PMID 11955065).
  - reverse direction
  values for mutant T48S, pH 7.5, 25.0 °C: Km(Naringenin chalcone) 0.000516 M, kcat(Naringenin chalcone) 215 s^-1, kcat/Km(Naringenin chalcone) 4.2e+05 M^-1 s^-1
  values for mutant T48A, pH 7.5, 25.0 °C: Km(Naringenin chalcone) 0.000182 M, kcat(Naringenin chalcone) 1.477 s^-1, kcat/Km(Naringenin chalcone) 8110 M^-1 s^-1
  values for mutant Y106F, pH 7.5, 25.0 °C: Km(Naringenin chalcone) 0.000168 M, kcat(Naringenin chalcone) 6.6 s^-1, kcat/Km(Naringenin chalcone) 3.93e+04 M^-1 s^-1
  values for mutant N113A, pH 7.5, 25.0 °C: Km(Naringenin chalcone) 0.000449 M, kcat(Naringenin chalcone) 13.05 s^-1, kcat/Km(Naringenin chalcone) 2.91e+04 M^-1 s^-1
  values for mutant T190A, pH 7.5, 25.0 °C: Km(Naringenin chalcone) 0.000263 M, kcat(Naringenin chalcone) 8.433 s^-1, kcat/Km(Naringenin chalcone) 3.21e+04 M^-1 s^-1

Reaction: Naringenin <-> Naringenin chalcone (SABIO-RK)
Pathways: Biosynthesis of secondary metabolites; Flavonoid biosynthesis; Metabolic pathways
KEGG Reaction: R02446
MetaNetX Reaction: MNXR147668